Ciprofloxacin
organism not stated, Comparative Toxicogenomics Database, MeSH D002939

Ciprofloxacin results in decreased activity of protein:
- CYP1A2 (PMID 16556082)
- CYP3A4 (PMID 15869686)
- DNASE1 (PMID 1384518)

Interactions in context:
- [Ciprofloxacin results in decreased activity of CYP1A2 protein] which results in decreased metabolism of Theophylline (PMID 16556082)
- Ciprofloxacin inhibits the reaction [CYP3A4 protein results in increased metabolism of Quinidine] (PMID 15869686)

Effects on cell and tissue processes:
- Ciprofloxacin results in increased apoptotic process, in Urinary Bladder (PMID 12632069)
- Ciprofloxacin results in decreased cell cycle, in Urinary Bladder (PMID 12632069)
- Ciprofloxacin results in decreased cell population proliferation, in Urinary Bladder (PMID 12632069)
